Salb-GEM: Glutathione metabolism
Organism: Streptomyces albus J1074
3 reactions and 5 genes.
The model file names no subsystems; reactions are grouped by the subsystem or pathway that their identifiers have in BiGG, VMH, KEGG or MetaCyc, so a group may be only a fragment of its pathway.

reaction | equation | compartment | EC | gene rule | PMID
glutathione peridoxase | 2 Reduced glutathione + Hydrogen peroxide -> Oxidized glutathione + 2 H2O | cytoplasm | 1.11.1.9 | XNR_0722 | -
glutathione hydralase | Reduced glutathione + H2O <-> Cys-Gly + L-Glutamate | cytoplasm | 3.4.19.13 | XNR_0482 or XNR_0492 | -
5-oxo-L-proline amidohydrolase (ATP-hydrolysing) | ATP + 2 H2O + 5-Oxoproline <-> ADP + L-Glutamate + Phosphate | cytoplasm | 3.5.2.9 | XNR_5761 or XNR_5762 | -

Genes: XNR_0722, XNR_0482, XNR_0492, XNR_5761, XNR_5762